ML 7
Homo sapiens, Comparative Toxicogenomics Database, MeSH C070571

ML 7 affects the localization of protein:
- COL17A1, DST, LAMA3 (PMID 14691950)
- CDH1, MYH2 (PMID 16030252)
- ACTA2 (PMID 11591817)
- CTNNB1 (PMID 18710790)

ML 7 results in decreased phosphorylation of protein:
- BCAR1, PTK2 (PMID 18718759)
- MAPK1, MAPK3 (PMID 18710790)
- MYL7 (PMID 15621049)
- MYL9 (PMID 17138966)

ML 7 results in decreased activity of protein:
- CDH1, MYH2 (PMID 16030252)
- ITGB1 (PMID 16723733)
- MYLK (PMID 10733514)
- RPS6KA5 (PMID 12534346)

ML 7 results in decreased expression of protein:
- BIRC5, CCND1, CTNNB1, MYC (PMID 18710790)

ML 7 affects the activity of protein:
- CSF2 (PMID 8471626)
- F2 (PMID 1643115)

ML 7 results in decreased expression of protein modified form:
- MYL9 (PMID 17914957)

Interactions in context:
- ML 7 results in decreased susceptibility to [quinocetone results in increased phosphorylation of AKT1 protein] (PMID 26446980)
- [ML 7 co-treated with quinocetone] results in increased expression of BAX protein (PMID 26446980)
- ML 7 results in increased susceptibility to [quinocetone results in increased expression of BAX protein] (PMID 26446980)
- [ML 7 co-treated with quinocetone] results in decreased expression of BCL2 protein (PMID 26446980)
- ML 7 results in increased susceptibility to [quinocetone results in decreased expression of BCL2 protein] (PMID 26446980)
- FADD protein affects the reaction [[ML 7 results in decreased activity of MYLK protein] which results in increased activity of CASP3 protein] (PMID 16723733)
- [ML 7 co-treated with quinocetone] results in increased cleavage of CASP3 protein (PMID 26446980)
- [ML 7 results in decreased activity of MYLK protein] which results in increased activity of CASP3 protein (PMID 16723733)
- [ML 7 co-treated with quinocetone] results in increased cleavage of CASP8 protein (PMID 26446980)
- ML 7 results in increased susceptibility to [quinocetone results in increased cleavage of CASP8 protein] (PMID 26446980)
- [ML 7 co-treated with quinocetone] results in increased cleavage of CASP9 protein (PMID 26446980)
- ML 7 results in increased susceptibility to [quinocetone results in increased cleavage of CASP9 protein] (PMID 26446980)
- ML 7 inhibits the reaction [CXCL12 protein results in increased phosphorylation of MYL9 protein] (PMID 11751986)
- ML 7 inhibits the reaction [F2 protein results in increased phosphorylation of MYL9 protein] (PMID 15284075)
- [ML 7 results in decreased activity of MYLK protein] which results in decreased activity of F2 protein (PMID 16675616)
- ML 7 affects the localization of [ITGA3 protein binds to ITGB1 protein] (PMID 14691950)
- ML 7 affects the localization of [ITGA6 protein binds to ITGB4 protein] (PMID 14691950)
- [ML 7 co-treated with quinocetone] results in increased phosphorylation of MAPK1 protein (PMID 26446980)
- ML 7 results in increased susceptibility to [quinocetone results in increased phosphorylation of MAPK1 protein] (PMID 26446980)
- [ML 7 co-treated with quinocetone] results in increased phosphorylation of MAPK14 protein (PMID 26446980)
- ML 7 results in increased susceptibility to [quinocetone results in increased phosphorylation of MAPK14 protein] (PMID 26446980)
- [ML 7 co-treated with quinocetone] results in increased phosphorylation of MAPK8 protein (PMID 26446980)
- ML 7 inhibits the reaction [Phenylephrine results in increased phosphorylation of MYL7 protein] (PMID 15621049)
- ML 7 inhibits the reaction [Lipopolysaccharides results in increased phosphorylation of MYL9 protein] (PMID 15863634)
- [ML 7 results in decreased activity of MYLK protein] which results in decreased phosphorylation of MYL9 protein (PMID 1643115)
- ML 7 inhibits the reaction [Calcium deficiency results in increased activity of MYLK protein] (PMID 11054866)
- ML 7 inhibits the reaction [Ethanol results in increased activity of MYLK protein] (PMID 10198341)
- ML 7 inhibits the reaction [Tetradecanoylphorbol Acetate affects the localization of NCF1 protein] (PMID 7575484)
- ML 7 inhibits the reaction [Tetradecanoylphorbol Acetate results in increased phosphorylation of NCF1 protein] (PMID 7575484)
- ML 7 results in decreased susceptibility to [quinocetone results in increased phosphorylation of RPS6KB1 protein] (PMID 26446980)
- ML 7 inhibits the reaction [Luteolin inhibits the reaction [decabromobiphenyl ether results in decreased expression of TJP1 protein]] (PMID 33675858)

Effects on cell and tissue processes:
- [ML 7 co-treated with quinocetone] results in increased negative regulation of cell population proliferation, in Hep G2 Cells (PMID 26446980)
- ML 7 results in increased susceptibility to [quinocetone results in increased negative regulation of cell population proliferation], in Hep G2 Cells (PMID 26446980)
- [ML 7 co-treated with quinocetone] results in increased positive regulation of apoptotic process, in Hep G2 Cells (PMID 26446980)
- ML 7 results in increased susceptibility to [quinocetone results in increased positive regulation of apoptotic process], in Hep G2 Cells (PMID 26446980)
